BARHL1 (BarH-like homeobox 1)
Signalling relations curated in SPIKE. Organism: Homo sapiens.

- Upstream: ATOH1 activates (+) BARHL1 by transcription regulation [Chellappa 2008, PMID 18212062]
- Interacts with: MED7 (Y2H) [PMID 17145710, 17353931]